MNXR167268: reaction in the MetaNetX namespace

Reaction: (15Z)-tetracosenoyl-CoA (MNXM1103643) + sphing-4-enine (MNXM1364421) = N-(15Z-tetracosenoyl)-sphing-4-enine (MNXM168677) + H(+) (MNXM1) + CoA (MNXM727276)
Mass and charge balanced.

The same reaction in each source database:
- Rhea 37111: (15Z)-tetracosenoyl-CoA + sphing-4-enine = N-(15Z-tetracosenoyl)-sphing-4-enine + CoA + H(+)
